ZNF467: pathway-derived functional interactions
Reactome functional interaction network. Organism: Homo sapiens.

ZNF467 acts on and is inhibited (-) by [activation, inhibition] NFKB1, NR2F2, RELA, TGFB1.
ZNF467 is acted on by [expression control] ZNF263.
ZNF467 is functionally linked, without direction, to [same reaction] ADIRF, CEBPA, CEBPB, CEBPD, EBF1, KLF5, SREBF1, SREBF2, ZNF638.